PLA2G4A (Homo sapiens): relations recorded in KEGG
These relations were computed from reaction records, so a cited paper may support only one of the underlying steps.

PLA2G4A catalyses a step that follows the step catalysed by ACAA1; ACOT12; ACOT4; AWAT2; CPT1A; CPT1B; CPT1C; CPT2; DLAT; ELOVL6; GCAT; GNPNAT1; LRAT [PMID 1503811, 9430701, 14596594, 15474300]; PIGG; SOAT1.
PLA2G4A catalyses a step that precedes the step catalysed by AACS; AASDHPPT; ACAA1; ACER3; ALDH3A1; ALDH3A2; AWAT2; CPT1A; CPT1B; CPT1C; CPT2; DLAT; ELOVL6; GCAT; LRAT; SOAT1.